# Hydroxylation of HIF
KEGG network element N01871, Homo sapiens
Type: Reference

## Definition
(HIF1A,EPAS1) -- EGLN -> (HIF1A-OH,EPAS1-OH)

## Steps
(1) (HIF1A,EPAS1) is converted or moved to (HIF1A-OH,EPAS1-OH) (HIF1A, EPAS1) by EGLN (EGLN1, EGLN2, EGLN3).

## Genes
  HIF1A; hypoxia inducible factor 1 subunit alpha (GeneID 3091)
  EPAS1; endothelial PAS domain protein 1 (GeneID 2034)
  EGLN1; egl-9 family hypoxia inducible factor 1 (GeneID 54583)
  EGLN2; egl-9 family hypoxia inducible factor 2 (GeneID 112398)
  EGLN3; egl-9 family hypoxia inducible factor 3 (GeneID 112399)

## Network maps
  HIF signaling (nt06542)

## References
  Kaelin WG Jr and Ratcliffe PJ. Oxygen sensing by metazoans: the central role of the HIF hydroxylase pathway. Mol Cell 30:393-402 (2008) doi:10.1016/j.molcel.2008.04.009
  Kristan A et al. Identification of Variants Associated With Rare Hematological Disorder Erythrocytosis Using Targeted Next-Generation Sequencing Analysis. Front Genet 12:689868 (2021) doi:10.3389/fgene.2021.689868
  Strocchi S et al. The multifaceted role of EGLN family prolyl hydroxylases in cancer: going beyond HIF regulation. Oncogene 41:3665-3679 (2022) doi:10.1038/s41388-022-02378-8
